Organism: Erwinia tasmaniensis (strain DSM 17950 / CFBP 7177 / CIP 109463 / NCPPB 4357 / Et1/99)

Member: Lipoprotein signal peptidase, gene lspA (ETA_07130), UniProt B2VH02, EC 3.4.23.36
  Release of signal peptides from bacterial membrane prolipoproteins. Hydrolyzes -Xaa-Yaa-Zaa-|-(S,diacylglyceryl)Cys-, in which Xaa is hydrophobic (preferably Leu), and Yaa (Ala or Ser) and Zaa (Gly or Ala) have small, neutral side chains.
  Location: Cell inner membrane; Multi-pass membrane protein
  Evidence for the pathway: by sequence model

Pathway: lipoprotein biosynthesis (signal peptide cleavage) (protein modification) in Erwinia tasmaniensis (strain DSM 17950 / CFBP 7177 / CIP 109463 / NCPPB 4357 / Et1/99).
